Heparan Sulfate Proteoglycans
Cavia porcellus, Comparative Toxicogenomics Database, MeSH D019812

Heparan Sulfate Proteoglycans binds to protein:
- FGF1 (PMID 12512896)
